SBML model, repository matthiaskoenig/sbmlutils: One_full_cell_fixed_Ko_and_Nai.ode

XPP model
This model was converted from XPP ode format to SBML using sbmlutils-0.1.5a6.
# # This is the one-cell model with fixed [K]o AND [Na]i used in # # E. Barreto and J.R. Cressman, "Ion Concentration Dynamics as a Mechanism for Neuronal Bursting", # Journal of Biological Physics 37, 361-373 (2011). # # Link to the paper: http://www.springerlink.com/content/v52215p195159211/ # Author-generated version available at: http://arxiv.org/abs/1012.3124 # # The variables are: # V=y[1]=V, the membrane voltage # n=y[2]=n, gating variable # h=y[3]=h, gating variable #
par E_cl=-81.93864549 par Cm=1.0, g_na=100.0, g_naL=0.0175, g_k=40.0, g_kL=0.05 par g_ahp=0.01, g_clL=0.05, g_ca=0.1, phi=3.0
par Ko=4.0, Nai=18.0, I=0.0
########
alpha_n=0.01*(V+34.0)/(1.0-exp(-0.1*(V+34.0))) beta_n=0.125*exp(-(V+44.0)/80.0) alpha_m=0.1*(V+30.0)/(1.0-exp(-0.1*(V+30.0))) beta_m=4.0*exp(-(V+55.0)/18.0) alpha_h=0.07*exp(-(V+44.0)/20.0) beta_h=1.0/(1.0+exp(-0.1*(V+14.0))) m_inf=alpha_m/(alpha_m+beta_m)
Kin=158.0-Nai Naout=144.0-7.0*(Nai-18.0) E_k=26.64*log((Ko/Kin)) E_na=26.64*log((Naout/Nai))
Ina=g_na*(m_inf*m_inf*m_inf)*h*(V-E_na)+g_naL*(V-E_na) Ik=(g_k*n*n*n*n)*(V-E_k)+g_kL*(V-E_k) Icl=g_clL*(V-E_cl)
# differential equations
V'=(1.0/Cm)*(-Ina-Ik-Icl+I) n'=phi*(alpha_n*(1-n)-beta_n*n) h'=phi*(alpha_h*(1-h)-beta_h*h)
####
init V=-50,n=0.08553,h=0.96859 @ TOTAL=1000,BOUND=10000 done
This file has been produced by sbmlutils.
Copyright © 2017 Matthias Koenig
Redistribution and use of any part of this model, with or without modification, are permitted provided that the following conditions are met:
Redistributions of this SBML file must retain the above copyright notice, this list of conditions and the following disclaimer.
Redistributions in a different form must reproduce the above copyright notice, this list of conditions and the following disclaimer in the documentation and/or other materials provided with the distribution.


Rules and equations
- d(v)/dt = 1 / cm * (-ina - ik - icl + i)
- d(n)/dt = phi * (alpha_n * (1 - n) - beta_n * n)
- d(h)/dt = phi * (alpha_h * (1 - h) - beta_h * h)
- alpha_n = 0.01 * (v + 34) / (1 - exp((-0.1) * (v + 34)))
- beta_n = 0.125 * exp((-(v + 44)) / 80)
- alpha_m = 0.1 * (v + 30) / (1 - exp((-0.1) * (v + 30)))
- beta_m = 4 * exp((-(v + 55)) / 18)
- alpha_h = 0.07 * exp((-(v + 44)) / 20)
- beta_h = 1 / (1 + exp((-0.1) * (v + 14)))
- m_inf = alpha_m / (alpha_m + beta_m)
- kin = 158 - nai
- naout = 144 - 7 * (nai - 18)
- e_k = 26.64 * log10(ko / kin)
- e_na = 26.64 * log10(naout / nai)
- ina = g_na * m_inf * m_inf * m_inf * h * (v - e_na) + g_nal * (v - e_na)
- ik = g_k * n * n * n * n * (v - e_k) + g_kl * (v - e_k)
- icl = g_cll * (v - e_cl)
- t = time

Functions
- max(x, y) = {x if x > y; otherwise y}
- min(x, y) = {x if x < y; otherwise y}
- heav(x) = {0 if x < 0; 0.5 if x = 0; 1 if x > 0; otherwise 0}
- mod(x, y) = {x - y * ceiling(x / y) if x < 0 xor y < 0; otherwise x - y * floor(x / y)}

Parameters
e_cl (e_cl = -81.93864549) = -81.9386; cm (cm = 1.0) = 1; g_na (g_na = 100.0) = 100; g_nal (g_nal = 0.0175) = 0.0175; g_k (g_k = 40.0) = 40; g_kl (g_kl = 0.05) = 0.05; g_ahp (g_ahp = 0.01) = 0.01; g_cll (g_cll = 0.05) = 0.05; g_ca (g_ca = 0.1) = 0.1; phi (phi = 3.0) = 3; ko (ko = 4.0) = 4; nai (nai = 18.0) = 18
i (i = 0.0) = 0; v (v = -50) = -50; n (n = 0.08553) = 0.08553; h (h = 0.96859) = 0.96859